Organism: Homo sapiens

Complexes listed under this subunit:
1. [this subunit] x4 [PDB; PDB:5j67, PDB:5j69]

Subunit: ASTN2